Reaction: D-aspartate:[beta-GlcNAc-(1->4)-Mur2Ac(oyl-L-Ala-gamma-D-Glu-L-Lys-D-Ala-D-Ala)]n ligase (ADP-forming)
KEGG reaction R09590

Equation
ATP + D-Aspartate + [beta-GlcNAc-(1->4)-Mur2Ac(oyl-L-Ala-gamma-D-Glu-L-Lys-D-Ala-D-Ala)]n <=> [beta-GlcNAc-(1->4)-Mur2Ac(oyl-L-Ala-gamma-D-Glu-6-N-(beta-D-Asp)-L-Lys-D-Ala-D-Ala)]n + ADP + Orthophosphate

Compounds
* ATP (C00002, C10H16N5O13P3)
* ADP (C00008, C10H15N5O10P2)
* Orthophosphate (C00009, H3PO4)
* D-Aspartate (C00402, C4H7NO4)
* [beta-GlcNAc-(1->4)-Mur2Ac(oyl-L-Ala-gamma-D-Glu-L-Lys-D-Ala-D-Ala)]n (C19695, H2O(C39H64N8O19)n)
* [beta-GlcNAc-(1->4)-Mur2Ac(oyl-L-Ala-gamma-D-Glu-6-N-(beta-D-Asp)-L-Lys-D-Ala-D-Ala)]n (C19696, H2O(C43H69N9O22)n)

Substrate-product pairs
* ATP / ADP (RC00002)

Enzymes
* D-aspartate ligase (EC 6.3.1.12)

Cross-references
* RHEA: 10755
